# glutamyl-tRNA synthetase (Glutamyl-tRNA synthetase, gltX, UniProt P04805)

Organism: Escherichia coli K-12
EC: 6.1.1.17

## Function
Involved in nucleotide binding. Catalyzes the attachment of glutamate to tRNA(Glu) in a two-step reaction:glutamate is first activated by ATP to form Glu-AMP and then transferred to the acceptor end of tRNA(Glu).

## Reactions catalysed
L-Glutamic acid + Adenosine triphosphate + Hydrogen Ion + tRNA(Glu) => Pyrophosphate + Adenosine monophosphate + L-Glutamyl-tRNA(Glu)
8 L-Glutamic acid + 8 Hydrogen Ion + 8 Adenosine triphosphate + 8 tRNA(Glu) => 8 Adenosine monophosphate + 8 Pyrophosphate + 8 L-Glutamyl-tRNA(Glu)